Pathway figure: Spontaneous-fusion-mediated cell reprograming is controlled by Beta-catenin levels in ESCs and not by their proliferation
Paper: The Wnt/β-Catenin Signaling Pathway Tips the Balance Between Apoptosis and Reprograming of Cell Fusion Hybrids. Frederic Lluis, et al. Stem Cells. 2010 Nov;28(11):1940-1949. PMC3003905, F5
Text mining of the figure suggests these Homo sapiens genes: C2, WNT3A, CTNNB1

Caption: Spontaneous-fusion-mediated cell reprograming is controlled by β-catenin levels in ESCs and not by their proliferation. Wild-type ESCs and ES clones expressing low and high β-catenin levels fuse with Neural stem cells (NSCs) spontaneously with the same low efficiency. Only the hybrids formed by NSCs fused with Wnt3a-/BIO-treated ESCs or the E1 β-catenin clone become reprogramed and can be selected with high efficiency. In contrast, hybrids formed by NSCs fused with wild-type ESCs enter into apoptosis-mediated cell death. Interestingly, the hybrids formed by NSCs fused with α-8 and C2 clones, which express high levels of β-catenin, neither become reprogramed nor enter into apoptosis or proliferate. This is likely due to the high levels of p16Ink4a and p19Arf, see main text for details. Interestingly, β-catenin levels in ESCs modulate their ability to proliferate; however, ESC proliferation does not modulate cell fusion-mediated reprograming efficiency. Abbreviations: BIO, 6-bromoindirubin-3′-oxime; ES, embryonic stem; NS, neural stem.
